Curated chemical-gene interactions, Comparative Toxicogenomics Database
Organism: Homo sapiens

Effects on cell and tissue processes:
- [aristolochic acid I affects cellular metabolic process] which results in increased abundance of the compound metabolite, in Kidney, Cell Line (PMID 33212167)

Compound: prostaglandin A1 (MeSH C100573)
